Glycan: (Gal)6 (Glc)1 (GlcNAc)3 (LFuc)2 (Cer)1
KEGG glycan G00080

## Properties
  Mass: 2036.9 (Cer)
  Composition: (Gal)6 (Glc)1 (GlcNAc)3 (LFuc)2 (Cer)1

## Pathways
  Glycosphingolipid biosynthesis - lacto and neolacto series (map00601)

## Classification
  Lipids > SP  Sphingolipids > SP05 Neutral glycosphingolipids > SP0505 Galbeta1-4GlcNAcbeta1-3Galbeta1-4Glc- (Neolacto series)
  Glycan epitopes [br08111.html]

## Cross-references
  CCSD:  1993 8584 13326 16362 46278
  GlycomeDB: 1853
  JCGGDB: JCGG-STR009181
